probable deaminase (PA2499); also called ykoA

Organism: Pseudomonas aeruginosa PAO1
Location: Cytoplasmic
Specific function: catalytic activity, zinc ion binding, hydrolase activity